# Ch25h (Cholesterol 25-hydroxylase, Q9Z0F5), Mus musculus

Lipid metabolism enzyme curated in SwissLipids (SLP:000001484). Curated reactions: 1.

1. cholesterol + O2 + NADPH + H+ => 25-hydroxycholesterol + H2O + NADP+ (RHEA:46133)